iNRG857_1313: genome-scale metabolic model of Escherichia coli O83:H1 str. NRG 857C
A model in the BiGG Models knowledgebase.

The model has 2735 reactions, 1943 metabolites and 1310 genes. Metabolites by compartment: cytosol 1085, periplasm 473, extracellular space 385.

Subsystems (reactions, genes):
- Extracellular exchange: 384, 0
- Transport, Inner Membrane: 325, 230
- Transport, Outer Membrane Porin: 271, 6
- Glycerophospholipid Metabolism: 246, 24
- Cofactor and Prosthetic Group Biosynthesis: 228, 180
- Alternate Carbon Metabolism: 174, 153
- Nucleotide Salvage Pathway: 140, 77
- Cell Envelope Biosynthesis: 132, 49
- Inorganic Ion Transport and Metabolism: 118, 75
- Lipopolysaccharide Biosynthesis / Recycling: 56, 43
- Membrane Lipid Metabolism: 52, 15
- Oxidative Phosphorylation: 50, 94
- Transport, Outer Membrane: 46, 24
- Arginine and Proline Metabolism: 41, 39
- Murein Recycling: 37, 28
- Unassigned: 27, 33
- Purine and Pyrimidine Biosynthesis: 26, 22
- Reactions with no subsystem: 25, 30
- Tyrosine, Tryptophan, and Phenylalanine Metabolism: 23, 24
- tRNA Charging: 22, 23
- Glycolysis/Gluconeogenesis: 22, 32
- Transport Outer Membrane Porin: 20, 5
- Threonine and Lysine Metabolism: 19, 19
- Valine, Leucine, and Isoleucine Metabolism: 16, 15
- Murein Biosynthesis: 15, 10
- Transport: 15, 14
- Citric Acid Cycle: 14, 21
- Methionine Metabolism: 14, 13
- Cysteine Metabolism: 14, 25
- Glycine and Serine Metabolism: 14, 14
- Pentose Phosphate Pathway: 12, 13
- Pyruvate Metabolism: 11, 27
- Alanine and Aspartate Metabolism: 10, 13
- Histidine Metabolism: 10, 9
- Methylglyoxal Metabolism: 9, 8
- Nitrogen Metabolism: 9, 14
- Folate Metabolism: 9, 10
- Anaplerotic Reactions: 8, 10
- Transport Inner Membrane: 8, 6
- Lipopolysaccharide Biosynthesis,  Recycling: 8, 4
- Intracellular demand: 7, 0
- Transport; Inner Membrane: 7, 1
- Glutamate Metabolism: 6, 9
- Biomass and maintenance functions: 4, 1
- Glyoxylate Metabolism: 4, 4
- Exchange: 3, 3
- Lysine Metabolism: 3, 3
- Alternate Carbon source: 3, 5
- 1 2 Propanediol Catabolism: 2, 2
- iron metabolism: 2, 2
- penicillin breakdown: 2, 4
- Lipopolysaccharide Biosynthesis Recycling: 2, 6
- Translation: 1, 1
- Tranpsort, Inner Membrane: 1, 1
- Tryptophan metabolism: 1, 1
- Benzoate degradation: 1, 1
- Glycerolipid Metabolism: 1, 3
- siderophore biosynthesis: 1, 1
- purine metabolism: 1, 1
- Transport Outer Membrane: 1, 4
- Aromatic Acid Breakdown: 1, 4
- Histidine metabolism: 1, 0

Biomass reaction E. coli biomass objective function (iJO1366) - WT - with 53.95 GAM estimate: 0.000223 10-Formyltetrahydrofolate [cytosol] + 0.000223 2-Demethylmenaquinol 8 [cytosol] + 2.5e-05 [2Fe-2S] iron-sulfur cluster [cytosol] + 0.000248 [4Fe-4S] iron-sulfur cluster [cytosol] + 0.000223 5-Methyltetrahydrofolate [cytosol] + 0.000279 Acetyl-CoA [cytosol] + 0.000223 Adenosylcobalamin [cytosol] + 0.499149 L-Alanine [cytosol] + 0.000223 S-Adenosyl-L-methionine [cytosol] + 0.28742 L-Arginine [cytosol] + 0.234232 L-Asparagine [cytosol] + 0.234232 L-Aspartate [cytosol] + 54.12 ATP [cytosol] + 0.000116 Bis-molybdopterin guanine dinucleotide [cytosol] + 2e-06 Biotin [cytosol] + 0.004952 Calcium [cytosol] + 0.000223 Chorismate [cytosol] + 0.004952 Chloride [cytosol] + 0.002944 Cardiolipin (tetrahexadecanoyl, n-C16:0) [periplasm] + 0.00229 Cardiolipin (tetrahexadec-9-enoyl, n-C16:1) [periplasm] + 0.00118 Cardiolipin (tetraoctadec-11-enoyl, n-C18:1) [periplasm] + 0.000168 Coenzyme A [cytosol] + 2.4e-05 Co2+ [cytosol] + 0.008151 Core oligosaccharide lipid A [extracellular space] + 0.129799 CTP [cytosol] + 0.000674 Copper [cytosol] + 0.088988 L-Cysteine [cytosol] + 0.024805 DATP [cytosol] + 0.025612 DCTP [cytosol] + 0.025612 DGTP [cytosol] + 0.024805 DTTP [cytosol] + 0.000223 Enterochelin [cytosol] + 0.000223 Flavin adenine dinucleotide oxidized [cytosol] + 0.006388 Fe2+ [cytosol] + 0.007428 Iron (Fe3+) [cytosol] + 0.255712 L-Glutamine [cytosol] + 0.255712 L-Glutamate [cytosol] + 0.595297 Glycine [cytosol] + 0.154187 Glycogen [cytosol] + 0.000223 Reduced glutathione [cytosol] + 0.209121 GTP [cytosol] + 48.7529 H2O [cytosol] + 0.000223 Heme O [cytosol] + 0.092056 L-Histidine [cytosol] + 0.282306 L-Isoleucine [cytosol] + 0.18569 Potassium [cytosol] + 0.437778 L-Leucine [cytosol] + 3e-06 Lipoate (protein bound) [cytosol] + 0.333448 L-Lysine [cytosol] + 3.1e-05 Malonyl CoA [cytosol] + 0.149336 L-Methionine [cytosol] + 0.008253 Magnesium [cytosol] + 0.000223 5,10-Methylenetetrahydrofolate [cytosol] + 0.000658 Manganese [cytosol] + 7e-06 Molybdate [cytosol] + 7e-06 Molybdopterin cytosine dinucleotide [cytosol] + 7e-06 Molybdopterin guanine dinucleotide [cytosol] + 0.000223 Menaquinol 8 [cytosol] + 0.001345 Two linked disacharide tripeptide murein units (uncrosslinked, middle of chain) [periplasm] + 0.000605 Two disacharide linked murein units, tripeptide crosslinked tetrapeptide (A2pm->D-ala) (middle of chain) [periplasm] + 0.005381 Two linked disacharide tetrapeptide murein units (uncrosslinked, middle of chain) [periplasm] + 0.005448 Two disacharide linked murein units, tetrapeptide corsslinked tetrapeptide (A2pm->D-ala) (middle of chain) [periplasm] + 0.000673 Three disacharide linked murein units (tetrapeptide crosslinked tetrapeptide (A2pm->D-ala) & tetrapeptide corsslinked tetrapeptide (A2pm->D-ala)) (middle of chain) [periplasm] + 0.001787 Nicotinamide adenine dinucleotide [cytosol] + 4.5e-05 Nicotinamide adenine dinucleotide - reduced [cytosol] + 0.000112 Nicotinamide adenine dinucleotide phosphate [cytosol] + 0.000335 Nicotinamide adenine dinucleotide phosphate - reduced [cytosol] + 0.012379 Ammonium [cytosol] + 0.000307 Nickel [cytosol] + 0.012366 Phosphatidylethanolamine (dihexadecanoyl, n-C16:0) [cytosol] + 0.031798 Phosphatidylethanolamine (dihexadecanoyl, n-C16:0) [periplasm] + 0.009618 Phosphatidylethanolamine (dihexadec-9enoyl, n-C16:1) [cytosol] + 0.024732 Phosphatidylethanolamine (dihexadec-9enoyl, n-C16:1) [periplasm] + 0.004957 Phosphatidylethanolamine (dioctadec-11-enoyl, n-C18:1) [cytosol] + 0.012747 Phosphatidylethanolamine (dioctadec-11-enoyl, n-C18:1) [periplasm] + 0.005707 Phosphatidylglycerol (dihexadecanoyl, n-C16:0) [cytosol] + 0.004892 Phosphatidylglycerol (dihexadecanoyl, n-C16:0) [periplasm] + 0.004439 Phosphatidylglycerol (dihexadec-9-enoyl, n-C16:1) [cytosol] + 0.003805 Phosphatidylglycerol (dihexadec-9-enoyl, n-C16:1) [periplasm] + 0.002288 Phosphatidylglycerol (dioctadec-11-enoyl, n-C18:1) [cytosol] + 0.001961 Phosphatidylglycerol (dioctadec-11-enoyl, n-C18:1) [periplasm] + 0.180021 L-Phenylalanine [cytosol] + 0.000223 Protoheme [cytosol] + 0.214798 L-Proline [cytosol] + 0.03327 Putrescine [cytosol] + 0.000223 Pyridoxal 5'-phosphate [cytosol] + 0.000223 Ubiquinol-8 [cytosol] + 0.000223 Riboflavin [cytosol] + 0.209684 L-Serine [cytosol] + 0.000223 Siroheme [cytosol] + 0.004126 Sulfate [cytosol] + 0.006744 Spermidine [cytosol] + 9.8e-05 Succinyl-CoA [cytosol] + 0.000223 5,6,7,8-Tetrahydrofolate [cytosol] + 0.000223 Thiamine diphosphate [cytosol] + 0.246506 L-Threonine [cytosol] + 0.055234 L-Tryptophan [cytosol] + 0.133993 L-Tyrosine [cytosol] + 5.5e-05 Undecaprenyl diphosphate [cytosol] + 0.140101 UTP [cytosol] + 0.411184 L-Valine [cytosol] + 0.000324 Zinc [cytosol] => 53.95 ADP [cytosol] + 53.95 H+ [cytosol] + 53.9459 Phosphate [cytosol] + 0.749831 Diphosphate [cytosol]

Biomass reaction E. coli biomass objective function (iJO1366) - core - with 53.95 GAM estimate: 0.000223 10-Formyltetrahydrofolate [cytosol] + 2.6e-05 [2Fe-2S] iron-sulfur cluster [cytosol] + 0.000223 2-Octaprenyl-6-hydroxyphenol [cytosol] + 0.00026 [4Fe-4S] iron-sulfur cluster [cytosol] + 0.513689 L-Alanine [cytosol] + 0.000223 S-Adenosyl-L-methionine [cytosol] + 0.295792 L-Arginine [cytosol] + 0.241055 L-Asparagine [cytosol] + 0.241055 L-Aspartate [cytosol] + 54.1248 ATP [cytosol] + 0.000122 Bis-molybdopterin guanine dinucleotide [cytosol] + 2e-06 Biotin [cytosol] + 0.005205 Calcium [cytosol] + 0.005205 Chloride [cytosol] + 0.000576 Coenzyme A [cytosol] + 2.5e-05 Co2+ [cytosol] + 0.133508 CTP [cytosol] + 0.000709 Copper [cytosol] + 0.09158 L-Cysteine [cytosol] + 0.026166 DATP [cytosol] + 0.027017 DCTP [cytosol] + 0.027017 DGTP [cytosol] + 0.026166 DTTP [cytosol] + 0.000223 Flavin adenine dinucleotide oxidized [cytosol] + 0.006715 Fe2+ [cytosol] + 0.007808 Iron (Fe3+) [cytosol] + 0.26316 L-Glutamine [cytosol] + 0.26316 L-Glutamate [cytosol] + 0.612638 Glycine [cytosol] + 0.215096 GTP [cytosol] + 48.6015 H2O [cytosol] + 0.094738 L-Histidine [cytosol] + 0.290529 L-Isoleucine [cytosol] + 0.195193 Potassium [cytosol] + 0.019456 KDO(2)-lipid IV(A) [extracellular space] + 0.450531 L-Leucine [cytosol] + 0.343161 L-Lysine [cytosol] + 0.153686 L-Methionine [cytosol] + 0.008675 Magnesium [cytosol] + 0.000223 5,10-Methylenetetrahydrofolate [cytosol] + 0.000691 Manganese [cytosol] + 7e-06 Molybdate [cytosol] + 0.013894 Two disacharide linked murein units, pentapeptide crosslinked tetrapeptide (A2pm->D-ala) (middle of chain) [periplasm] + 0.001831 Nicotinamide adenine dinucleotide [cytosol] + 0.000447 Nicotinamide adenine dinucleotide phosphate [cytosol] + 0.013013 Ammonium [cytosol] + 0.000323 Nickel [cytosol] + 0.017868 Phosphatidylethanolamine (dihexadecanoyl, n-C16:0) [cytosol] + 0.045946 Phosphatidylethanolamine (dihexadecanoyl, n-C16:0) [periplasm] + 0.054154 Phosphatidylethanolamine (dihexadec-9enoyl, n-C16:1) [cytosol] + 0.02106 Phosphatidylethanolamine (dihexadec-9enoyl, n-C16:1) [periplasm] + 0.185265 L-Phenylalanine [cytosol] + 0.000223 Protoheme [cytosol] + 0.221055 L-Proline [cytosol] + 0.000223 Pyridoxal 5'-phosphate [cytosol] + 0.000223 Riboflavin [cytosol] + 0.215792 L-Serine [cytosol] + 0.000223 Siroheme [cytosol] + 0.004338 Sulfate [cytosol] + 0.000223 5,6,7,8-Tetrahydrofolate [cytosol] + 0.000223 Thiamine diphosphate [cytosol] + 0.253687 L-Threonine [cytosol] + 0.056843 L-Tryptophan [cytosol] + 0.137896 L-Tyrosine [cytosol] + 5.5e-05 Undecaprenyl diphosphate [cytosol] + 0.144104 UTP [cytosol] + 0.423162 L-Valine [cytosol] + 0.000341 Zinc [cytosol] => 53.95 ADP [cytosol] + 53.95 H+ [cytosol] + 53.9457 Phosphate [cytosol] + 0.773903 Diphosphate [cytosol]